A biosynthetic gene cluster
Organism: uncultured bacterium (NCBI taxon 77133)
Biosynthetic class: PKS
Locus: MW512268.1. Evidence linking the locus to the compound: Heterologous expression; Gene expression correlated with compound production
Annotation: completeness complete, quality questionable.

Genes, in cluster order
QVQ68779.1 (328 aa, - strand): mmyE. predicted role: biosynthetic, additional; domain order NAD_binding_4
QVQ68780.1 (357 aa, - strand): mmyD. predicted role: biosynthetic, additional; domains NTP_transf_3
QVQ68781.1 (345 aa, - strand): mmyMI. predicted role: biosynthetic, additional
QVQ68782.1 (326 aa, - strand): mmyMII. predicted role: biosynthetic, additional
QVQ68783.1 (253 aa, + strand): mmyTII. predicted role: biosynthetic, additional; domain order PKS_KR
QVQ68784.1 (586 aa, + strand): mmyOII. predicted role: biosynthetic, additional; domains DAO
QVQ68785.1 (321 aa, + strand): mmyQ. predicted role: biosynthetic, additional; domain order Polyketide_cyc
QVQ68786.1 (512 aa, + strand): mmyL. predicted role: biosynthetic, additional; domain order AMP-binding
QVQ68787.1 (93 aa, + strand): mmyO3
QVQ68788.1 (231 aa, + strand): mmyHy. predicted role: biosynthetic, additional
QVQ68789.1 (541 aa, - strand): hypothetical protein
QVQ68790.1 (209 aa, + strand): hypothetical protein
QVQ68791.1 (38 aa, + strand): hypothetical protein
QVQ68792.1 (228 aa, + strand): hypothetical protein. predicted role: other
QVQ68793.1 (147 aa, - strand): mmyX
QVQ68794.1 (257 aa, - strand): mmyY
QVQ68795.1 (409 aa, - strand): mmyOI. predicted role: biosynthetic, additional
QVQ68796.1 (249 aa, - strand): mmyTI. predicted role: biosynthetic, additional; domain order PKS_KR
QVQ68797.1 (83 aa, - strand): mmyS. predicted role: biosynthetic, additional; domain order ACP
QVQ68798.1 (408 aa, - strand): mmyK. predicted role: biosynthetic; domain order PKS_KS(Iterative-KS)
QVQ68799.1 (420 aa, - strand): mmyP. predicted role: biosynthetic; domain order PKS_KS(Iterative-KS)
QVQ68800.1 (81 aa, - strand): hypothetical protein
QVQ68801.1 (278 aa, + strand): mmyRI. predicted role: regulatory
QVQ68802.1 (250 aa, - strand): mmyTIII. predicted role: biosynthetic, additional; domain order PKS_KR
QVQ68803.1 (420 aa, - strand): mmyC
QVQ68804.1 (342 aa, - strand): mmyU. predicted role: biosynthetic, additional
QVQ68805.1 (510 aa, - strand): mmyV
QVQ68806.1 (313 aa, + strand): mmyW. predicted role: biosynthetic, additional
QVQ68807.1 (421 aa, + strand): mmyGIV. predicted role: biosynthetic; domains MGT
QVQ68808.1 (396 aa, + strand): mmyGIII. predicted role: biosynthetic; domains MGT
QVQ68809.1 (380 aa, - strand): mmyGII. predicted role: biosynthetic; domains MGT
QVQ68810.1 (387 aa, + strand): mmyGI. predicted role: biosynthetic; domains MGT
QVQ68811.1 (425 aa, + strand): mmyOIV. predicted role: biosynthetic, additional
QVQ68812.1 (821 aa, + strand): mmrX. predicted role: transport
QVQ68813.1 (217 aa, + strand): mmyRII. predicted role: regulatory
QVQ68814.1 (320 aa, + strand): mmrAI. predicted role: transport
QVQ68815.1 (250 aa, + strand): mmrBI. predicted role: transport
QVQ68816.1 (323 aa, + strand): mmrAII. predicted role: transport
QVQ68817.1 (257 aa, + strand): mmrBII. predicted role: transport
QVQ68818.1 (251 aa, + strand): mmyRIII. predicted role: regulatory
QVQ68819.1 (151 aa, - strand): mmyH

References: PMID 34458799

This cluster makes metathramycin, premetathramycin (MIBiG BGC0002129).

Compounds
metathramycin: C47H68O21, 968.4300 Da; SMILES CO[C@H](C(=O)[C@@H](O)[C@@H](C)O)C1CC2=C(C(=O)[C@H]1O[C@H]1CC(O[C@H]3C[C@@H](O[C@H]4C[C@](C)(O)[C@H](O)[C@@H](C)O4)[C@@H](O)[C@@H](C)O3)[C@H](O)[C@@H](C)O1)C(O)=C1C(O)=C(C)C(O[C@H]3C[C@](C)(O)[C@H](O)[C@@H](C)O3)=CC1=C2; bioactivity: antibacterial, cytotoxic; structure evidence: Mass spectrometry; MS/MS; database ids npatlas:NPA033018
premetathramycin: C48H64O21, 976.3900 Da; SMILES CO[C@@H]1C(=O)C(C(C)=O)=C(O)C2(O[C@H]3CC(O[C@H]4C[C@@H](O[C@H]5C[C@](C)(O)[C@H](O)[C@@H](C)O5)[C@@H](O)[C@@H](C)O4)[C@H](O)[C@@H](C)O3)C(=O)C3=C(C=C4C=C(O[C@H]5C[C@](C)(O)[C@H](O)[C@@H](C)O5)C(C)=C(O)C4=C3O)CC12; bioactivity: antibacterial, cytotoxic; structure evidence: NMR; Mass spectrometry; MS/MS; database ids npatlas:NPA033019